Transcription factor: so (sine oculis)
Species: Drosophila melanogaster
Database: DroID transcription factor to gene interactions

Targets from REDfly-18-JAN-11 (5):
- ato (atonal)
- hh (hedgehog)
- lz (lozenge)
- so (sine oculis)
- ey (eyeless)
